Zfp367 (MGI:MGI:2442266)
GO-CAM causal activity model. Organism: Mus musculus.

Annotated activities:
- Zfp367 has DNA-binding transcription factor activity [sequence orthology: GO_REF:0000008]
- Zfp367 acts causally upstream of or within regulation of transcription by RNA polymerase II [sequence orthology: GO_REF:0000008]
Other statements:
- Zfp367 (located in nucleus) [sequence orthology: GO_REF:0000008]